Ortholog: 20S proteasome subunit alpha 6
KEGG ortholog K02725
Symbol: PSMA1
EC: 3.4.25.1

[Pathways]
- Proteasome (map03050)
- Alzheimer disease (map05010)
- Parkinson disease (map05012)
- Amyotrophic lateral sclerosis (map05014)
- Huntington disease (map05016)
- Spinocerebellar ataxia (map05017)
- Prion disease (map05020)
- Pathways of neurodegeneration - multiple diseases (map05022)

[Functional classification]
- KEGG Orthology (KO) > Brite Hierarchies > Protein families: metabolism > Peptidases and inhibitors
- KEGG Orthology (KO) > Brite Hierarchies > Protein families: genetic information processing > Proteasome
- KEGG Orthology (KO) > Brite Hierarchies > Protein families: signaling and cellular processes > Exosome
- Enzymes > 3. Hydrolases > 3.4  Acting on peptide bonds (peptidases) > 3.4.25  Threonine endopeptidases > 3.4.25.1  proteasome endopeptidase complex
- Peptidases and inhibitors > Threonine peptidases > Family T1: proteasome family
- Proteasome > Eukaryotic proteasome > Core particles (20S proteasome) > alpha type subunits
- Exosome > Exosomal proteins > Exosomal proteins of haemopoietic cells  (B-cell, T-cell, DC-cell, reticulocyte, and mast cell)

[Genes in model organisms]
- Homo sapiens (human): PSMA1
- Mus musculus (house mouse): Psma1
- Drosophila melanogaster (fruit fly): Prosalpha6, Prosalpha6T
- Caenorhabditis elegans (nematode): pas-6
- Saccharomyces cerevisiae (budding yeast): PRE5
- Arabidopsis thaliana (thale cress): PAF2, PAF1
- Rattus norvegicus (rat): Psma1
- Danio rerio (zebrafish): psma1
- Schizosaccharomyces pombe (fission yeast): pre5
- Oryza sativa japonica (Japanese rice): OsJ_05275

[Cross-references]
- COG: COG0638

[References]
- Qureshi N et al. The proteasome as a lipopolysaccharide-binding protein in macrophages: differential effects of proteasome inhibition on lipopolysaccharide-induced signaling events. J Immunol 171:1515-25 (2003) doi:10.4049/jimmunol.171.3.1515
- DeMartino GN et al. The primary structures of four subunits of the human, high-molecular-weight proteinase, macropain (proteasome), are distinct but homologous. Biochim Biophys Acta 1079:29-38 (1991) PMID:1888762
